# 3',5'-Cyclic AMP
KEGG compound C00575
Also called: Cyclic adenylic acid; Cyclic AMP; Adenosine 3',5'-phosphate; Adenosine 3',5'-cyclic phosphate; cAMP

[Properties]
* Formula: C10H12N5O6P
* Exact mass: 329.0525
* Mol weight: 329.21

[Reactions]
* ATP <=> 3',5'-Cyclic AMP + Diphosphate (R00089, EC 4.6.1.1)
* 3',5'-Cyclic AMP + H2O <=> AMP (R00191, EC 3.1.4.17, 3.1.4.53)
* 3',5'-Cyclic AMP + H2O <=> 3',5'-Cyclic IMP + Ammonia (R11619, EC 3.5.4.46)

[Pathways]
* Purine metabolism (map00230)
* Metabolic pathways (map01100)
* Endocrine resistance (map01522)
* Biofilm formation - Pseudomonas aeruginosa (map02025)
* Biofilm formation - Escherichia coli (map02026)
* MAPK signaling pathway (map04010)
* Ras signaling pathway (map04014)
* Rap1 signaling pathway (map04015)
* Calcium signaling pathway (map04020)
* cGMP-PKG signaling pathway (map04022)
* cAMP signaling pathway (map04024)
* Chemokine signaling pathway (map04062)
* Phospholipase D signaling pathway (map04072)
* Hormone signaling (map04081)
* Neuroactive ligand signaling (map04082)
* Cell cycle - yeast (map04111)
* Meiosis - yeast (map04113)
* Oocyte meiosis (map04114)
* Longevity regulating pathway (map04211)
* Longevity regulating pathway - multiple species (map04213)
* Adrenergic signaling in cardiomyocytes (map04261)
* Vascular smooth muscle contraction (map04270)
* Hedgehog signaling pathway (map04340)
* Axon regeneration (map04361)
* Apelin signaling pathway (map04371)
* Gap junction (map04540)
* Platelet activation (map04611)
* Leukocyte transendothelial migration (map04670)
* Circadian rhythm (map04710)
* Circadian entrainment (map04713)
* Thermogenesis (map04714)
* Long-term potentiation (map04720)
* Retrograde endocannabinoid signaling (map04723)
* Glutamatergic synapse (map04724)
* Cholinergic synapse (map04725)
* Serotonergic synapse (map04726)
* GABAergic synapse (map04727)
* Dopaminergic synapse (map04728)
* Olfactory transduction (map04740)
* Taste transduction (map04742)
* Inflammatory mediator regulation of TRP channels (map04750)
* Insulin signaling pathway (map04910)
* Insulin secretion (map04911)
* GnRH signaling pathway (map04912)
* Ovarian steroidogenesis (map04913)
* Progesterone-mediated oocyte maturation (map04914)
* Estrogen signaling pathway (map04915)
* Melanogenesis (map04916)
* Thyroid hormone synthesis (map04918)
* Thyroid hormone signaling pathway (map04919)
* Oxytocin signaling pathway (map04921)
* Glucagon signaling pathway (map04922)
* Regulation of lipolysis in adipocytes (map04923)
* Renin secretion (map04924)
* Aldosterone synthesis and secretion (map04925)
* Relaxin signaling pathway (map04926)
* Cortisol synthesis and secretion (map04927)
* Parathyroid hormone synthesis, secretion and action (map04928)
* Cushing syndrome (map04934)
* Growth hormone synthesis, secretion and action (map04935)
* Aldosterone-regulated sodium reabsorption (map04960)
* Endocrine and other factor-regulated calcium reabsorption (map04961)
* Vasopressin-regulated water reabsorption (map04962)
* Salivary secretion (map04970)
* Gastric acid secretion (map04971)
* Pancreatic secretion (map04972)
* Bile secretion (map04976)
* Parkinson disease (map05012)
* Prion disease (map05020)
* Cocaine addiction (map05030)
* Amphetamine addiction (map05031)
* Morphine addiction (map05032)
* Alcoholism (map05034)
* Vibrio cholerae infection (map05110)
* Biofilm formation - Vibrio cholerae (map05111)
* Pertussis (map05133)
* Chagas disease (map05142)
* Amoebiasis (map05146)
* Human papillomavirus infection (map05165)
* Human T-cell leukemia virus 1 infection (map05166)
* Pathways in cancer (map05200)
* Chemical carcinogenesis - receptor activation (map05207)
* Dilated cardiomyopathy (map05414)

[Networks]
* Human cytomegalovirus (HCMV) (nt06167)
* cAMP signaling (cancer) (nt06234)
* CRH-ACTH-cortisol signaling (nt06310)
* CaSR-PTH signaling (nt06318)
* TRH-TSH-TH signaling (nt06322)
* KISS1-GnRH-LH/FSH-E2 signaling (nt06323)
* GHRH-GH-IGF signaling (nt06324)
* Hormone/cytokine signaling (nt06325)
* Cushing syndrome (nt06360)
* Thermogenesis (nt06529)
* Neuroactive ligand signaling (nt06544)

[Classification]
* Compounds with biological roles > Nucleic acids > Cyclic nucleotides > 3',5'-Cyclic nuclcleotides

[Cross-references]
* CAS: 60-92-4
* PubChem: 3854
* ChEBI: 17489
* KNApSAcK: C00001497
* PDB-CCD: CMP[PDBj]
* J-GLOBAL: J4.811I
